Reaction: NADH (MNXM10) + H(+) (MNXM1) + 7-oxoresolvin D2 (MNXM745282) = resolvin D2 (MNXM740390) + NAD(+) (MNXM8)
Mass and charge balanced.

The same reaction in each source database:
- MetaCyc: resolvin D2 + NAD+ => 7-dehydro-resolvin D2 + NADH + H+
- Rhea: resolvin D2 + NAD(+) = 7-oxoresolvin D2 + NADH + H(+)

Names: 15-hydroxyprostaglandin dehydrogenase (NAD(+))
EC numbers: 1.1.1.141 (15-hydroxyprostaglandin dehydrogenase (NAD(+)))
Source identifiers: MetaCyc RXN-22270, Rhea 53584
MetaNetX MNXR170093
